Organism: Shigella boydii serotype 4 (strain Sb227)

Sub-pathway: L-asparagine from L-aspartate (ammonia route)
Step 1 of 1: Aspartate--ammonia ligase, gene asnA (SBO_3743), UniProt Q31UP3, EC 6.3.1.1
  L-aspartate + NH4(+) + ATP = L-asparagine + AMP + diphosphate + H(+) [RHEA:11372]
  Location: Cytoplasm
  Evidence for the pathway: by sequence model

Pathway: L-asparagine biosynthesis (amino-acid biosynthesis) in Shigella boydii serotype 4 (strain Sb227).
